Obatoclax mesylate (USAN)
KEGG drug D08954

Properties
* Formula: C20H19N3O. CH4SO3
* Exact mass: 413.1409
* Mol weight: 413.49

Efficacy
* Antineoplastic, Bcl-2 inhibitor

Targets
* BCL2

Pathways of the targets
* Apoptosis (hsa04210)

Class
* Antineoplastic
* DG03337  BCL-2 inhibitor

Classification
* Drug groups > Antineoplastic > DG03337  BCL-2 inhibitor
* Target-based classification of drugs > Not elsewhere classified > Cellular process > Apoptosis > BCL2

Comment
* Treatment of chronic lymphocytic leukemia and solid tumor cancer

Cross-references
* CAS: 803712-79-0
* PubChem: 96025637
* LigandBox: D08954
